formylTHF biosynthesis II

Organism: Mus musculus
Source: MouseCyc (gene list; steps from MetaCyc)

Identifier: PWY-3841
Pathway class: Folate Transformations
Expected taxonomic range: Viridiplantae
References: PMID 1916088, 15500462, 14745019, 9190084, 15888445, 10785666, 11337394, 11960743, 8912628, 12644692, 11752472, 12207015, 8480361

Summary (from the reference record of this pathway):
General Background

The formation of the formyl and methyl derivatives of tetrahydrofolate (vitamin B9) directly involved in or representing sidesteps of the biosynthesis of this vital cofactors [PMID 9190084] [PMID 10785666] is displayed in this pathway. Folates are involved in a wide range of key metabolic functions in plants [PMID 11960743] [PMID 12644692] mediating fluxes through C1-pathways with a high demand for methylated compounds such as secondary metabolites [PMID 11337394].

Plants prefer the polyglutamylated forms of folates (compare folate polyglutamylation, glutamate removal from folates) since the turnover rate of those compounds is markedly increased [PMID 9190084] [Scott00] and meets the high demands for folates as observed in plants [PMID 11960743]. In addition the conjugated forms of folate facilitate the retention of the vitamin within the cell and its subcellular compartments [PMID 1916088]. The plant enzymes involved in this pathway, although essentially catalyzing the same steps, have been found to differ in many regards from their bacterial counterparts [PMID 9190084] [PMID 14745019] [PMID 15500462].

Special information

Folates are tripartite molecules and are made up of pterin, p-aminobenzoate (pPABA) and glutamate moieties. The one-carbon units are either attached to the N-5 of the pterin moietie, to the N-10 of the pPAPA moiety or are brigded in between those two (e.g. 5,10-methenyl or methylene-THF) [Basset05]. The different forms of folates are jointly connected and easily convertible into each other through a tight network of reactions (folate transformations I). Most of the enzymes have been identified in plants but some of them such as the formyltetrahydrofolate deformylase, presumably involved in the mutual conversion of tetrahydrofolate and its 10-formyl derivative remain to be demonstrated.

Among the many folates N5-formyl-tetrahydrofolate is the most enigmatic compound involved in the folate biosynthesis. N5-formyl-tetrahydrofolate is the only folate derivative that does not serve as a cofactor in the C1-metabolism, but it is the most frequent and stable form of folates found in plants [PMID 8480361]. Moreover, N5-formyl-tetrahydrofolate is known to inhibit most of the folate dependent enzymes at physiological concentrations. The biological role of this compound is still poorly understood but it has been discussed as factor involved in the regulation of essential biosynthetic steps such as the formation of serine during photorespiration [PMID 15888445, 12207015].

The complete set of folate enzymes is only present in mitochondria. However, the recent discovery that folylpolyglutamate synthases are present in cytosol, mitochondria and plastids with each of them encoded by a different gene in Arabidopsis thaliana [PMID 11752472] points to the fact that at least parts of the pathway can be carried out independently in those compartments. Interestingly, the enzyme hydrolyzing the polyglutamylated folates (γ-glutamyl hydrolase) has been found to be an extracellular enzyme in plants [PMID 8912628]. Consequently, the transport and exact conversion of folates and their derivatives within the different cell compartments and their regulation pattern remains to be clarified before successfully attempting the endeavor to genetically engineer this pathway.

Reactions in order:
1. L-serine + a tetrahydrofolate <=> glycine + a 5,10-methylenetetrahydrofolate + H2O (EC 2.1.2.1; GLYOHMETRANS-RXN)
   follows step 3, 6
2. a 5,10-methylenetetrahydrofolate + dUMP => dTMP + a 7,8-dihydrofolate (EC 2.1.1.45; THYMIDYLATESYN-RXN)
   follows step 4
3. a 7,8-dihydrofolate + NADPH + H+ => a tetrahydrofolate + NADP+ (EC 1.5.1.3; DIHYDROFOLATEREDUCT-RXN)
4. glycine + a tetrahydrofolate + NAD+ => a 5,10-methylenetetrahydrofolate + ammonium + CO2 + NADH (EC 1.4.1.27; GCVMULTI-RXN)
   follows step 6
5. a 5,10-methylenetetrahydrofolate + H+ + NADH => a 5-methyltetrahydrofolate + NAD+ (EC 1.5.1.20; 1.5.1.20-RXN)
   follows step 1
6. L-homocysteine + a 5-methyltetrahydrofolate => L-methionine + a tetrahydrofolate (EC 2.1.1.13; HOMOCYSMETB12-RXN)
7. a tetrahydrofolate + ATP + formate <=> an N10-formyltetrahydrofolate + ADP + phosphate (EC 6.3.4.3; FORMATETHFLIG-RXN)
8. a 5,10-methylenetetrahydrofolate + NADP+ <=> a 5,10-methenyltetrahydrofolate + NADPH (EC 1.5.1.5; METHYLENETHFDEHYDROG-NADP-RXN)
   follows step 1, 4
9. a (6S)-5-formyltetrahydrofolate + ATP => a 5,10-methenyltetrahydrofolate + ADP + phosphate (EC 6.3.3.2; 5-FORMYL-THF-CYCLO-LIGASE-RXN)
   follows step 10
10. a 5,10-methenyltetrahydrofolate + H2O => a (6S)-5-formyltetrahydrofolate + H+ (RXN-6321)
   follows step 8
11. a 5,10-methenyltetrahydrofolate + H2O <=> an N10-formyltetrahydrofolate + H+ (EC 3.5.4.9; METHENYLTHFCYCLOHYDRO-RXN)
   follows step 9, 8

Genes (13): Dhfr, Gldc, Mthfd2l, Mthfd2, Mthfd1, Mthfd1l, Mthfr, Tyms, Mthfsd, Mthfs, Shmt1, Shmt2, Mtr
